Reaction: ATP + 2 Actin <-> ADP + Phosphate + Actin dimer (SABIO-RK)
MetaNetX Reaction: MNXR172088

Vibrio cholerae: Acid--amino-acid ligases (peptide synthases) (EC 6.3.2), ACTA1 (P68135), rtxA (Q9KS12), GSN (P06396). Source: Glutamyl phosphate is an activated intermediate in actin crosslinking by actin crosslinking domain (ACD) toxin (PMID 23029200).
  - Actin + ATP => Phosphate + ADP + Actin dimer; rate law Michaelis-Menten; recombinant; pH 7.5, 24 °C; kcat 7.488 ± 0.295 s^-1, Km(ATP) 7.8e-06 ± 1.4e-06 M, concentration(Actin) 0.0001 M, concentration(ATP) 0 to 0.0005 M, concentration(Gelsoline) 0.00012 M
Vibrio cholerae: Acid--amino-acid ligases (peptide synthases) (EC 6.3.2), rtxA (Q9KS12), GSN (P06396), ACTA1 (P68135). Source: Glutamyl phosphate is an activated intermediate in actin crosslinking by actin crosslinking domain (ACD) toxin (PMID 23029200).
  - Actin + ATP => Actin dimer + Phosphate + ADP; rate law Michaelis-Menten; recombinant; pH 7.5, 24 °C; Km(ATP) 7.2e-06 ± 1e-06 M, concentration(Actin) 0.0001 M, kcat 3.72 ± 0.08667 s^-1, concentration(Gelsoline) 0.00012 M, concentration(ATP) 0 to 0.0005 M
  - ATP + Actin => Actin dimer + Phosphate + ADP; rate law Hill Cooperativity; recombinant; pH 7.5, 24 °C; concentration(Gelsoline) 0 to 0.00012 M, S_half(Actin) 2.6e-05 ± 5.6e-06 M, kcat 8.853 ± 1.033 s^-1, concentration(Actin) 0 to 0.0001 M, concentration(ATP) 0.001 M
Vibrio cholerae: Acid--amino-acid ligases (peptide synthases) (EC 6.3.2), rtxA (Q9KS12), ACTA1 (P68135), GSN (P06396). Source: Glutamyl phosphate is an activated intermediate in actin crosslinking by actin crosslinking domain (ACD) toxin (PMID 23029200).
  - Actin + ATP => ADP + Actin dimer + Phosphate; rate law Hill Cooperativity; recombinant; pH 7.5, 24 °C; concentration(Gelsoline) 0 to 0.00012 M, concentration(Actin) 0 to 0.0001 M, kcat 6.372 ± 1.313 s^-1, S_half(Actin) 4.02e-05 ± 3.4e-06 M, concentration(ATP) 0.001 M
  - Actin + ATP => Actin dimer + Phosphate + ADP; rate law Hill Cooperativity; recombinant; pH 7.5, 24 °C; concentration(Gelsoline) 0 to 0.00012 M, kcat 2.71 ± 0.4767 s^-1, concentration(Actin) 0 to 0.0001 M, S_half(Actin) 3.56e-05 ± 3.7e-06 M, concentration(ATP) 0.001 M